hsa-miR-34a-3p
Homo sapiens, miRTarBase

Content: experimentally tested microRNA to target interactions; genes are those of the organism named

Repressed targets with strong evidence (26):
- PDE4B (phosphodiesterase 4B): Luciferase reporter assay, Microarray, qRT-PCR; PMID 27468165
- LINC00665 (long independently transcribed non-coding RNA 665): Luciferase reporter assay, qRT-PCR, Western blotting (site cccACCAGAUGUGUCUGUCACUGCCc); PMID 33613764
- SIRT1 (sirtuin 1): Western blot; PMID 25395581
- MDM4 (MDM4 regulator of p53): Luciferase reporter assay, Western blotting, Microarray, Flow cytometry; PMID 32581023
- NCOR1 (nuclear receptor corepressor 1): Luciferase reporter assay, Microarray, qRT-PCR; PMID 27468165
- XIAP (X-linked inhibitor of apoptosis): Luciferase reporter assay (site GAA-ATT-TTA-AAG-AAT-AGT-ATT-TTA-3  ); PMID 22161761
- LDHA (lactate dehydrogenase A): Luciferase reporter assay, qRT-PCR, Western blot (site CACUGCCA); Luciferase reporter assay, qRT-PCR, Western blot (site CCACCUCUGACGCACCACUGCCA); PMID 27186405, 25333573
- CTNNB1 (catenin beta 1): Luciferase reporter assay, Western blot (site GCUGUAUUGUCUGAACUUGCAUUGUGAUUG, GGCCUGUAGAGUUGCUGAGAG); PMID 22421157
- AXIN2 (axin 2): Luciferase reporter assay, Western blot (site AGGGCGGGGGGAGGUUGAUU); PMID 22421157
- CCND3 (cyclin D3): Immunoprecipitaion (IP), Luciferase reporter assay, qRT-PCR, Western blotting (site gcucucauguuuucaACUGCCA); PMID 34056735
- ZEB1 (zinc finger E-box binding homeobox 1): Microarray, qRT-PCR, Western blotting (site AAGAGGUUAAAGGAAGCUGAUUA, UUAUUAACAACAUUAGCUGAUUU); PMID 34102608
- LEF1 (lymphoid enhancer binding factor 1): Luciferase reporter assay, Western blotting, qRT-PCR, Immunofluorescence, In situ hybridization (site CGCUGAUCCAUAAAGACAAUCACUGCCAA); PMID 36611960
- CDK6 (cyclin dependent kinase 6): Western blot (site ACUGCCU); PMID 27364974
- CD274 (CD274 molecule): Luciferase reporter assay; PMID 25499621
- HSPA9 (heat shock protein family A (Hsp70) member 9): Luciferase reporter assay, Western blotting, Immunoprecipitaion (IP), Immunofluorescence, qRT-PCR, Flow cytometry; PMID 32928232
- FRAT1 (FRAT regulator of Wnt signaling pathway 1): Luciferase reporter assay (site GGAAUUGUGGCUAUCCUGAUUA, GGAAUUGUGGCUAUCUCGCGAA); PMID 28340489
- MET (MET proto-oncogene, receptor tyrosine kinase): Western blot; PMID 27364974
- TGIF2 (TGFB induced factor homeobox 2): Luciferase reporter assay, qRT-PCR, Western blot; PMID 28078014
- CCND1 (cyclin D1): Western blot; PMID 27364974
- BCL2 (BCL2 apoptosis regulator): Luciferase reporter assay (site CCAGUACCUUAAGCCCUGAUUG, CCGAAUGUCUGGAAGCUGAUGG); Luciferase reporter assay, qrt-pcr; PMID 28340489, 33718673
- E2F3 (E2F transcription factor 3): Luciferase reporter assay, qRT-PCR, Western blotting (site ttAATTTGTAAACACTGCCa); PMID 33613764
- MYC (MYC proto-oncogene, bHLH transcription factor): Luciferase reporter assay; PMID 26335888
- KL (klotho): Luciferase reporter assay, Western blotting, Immunoprecipitaion (IP), qRT-PCR; PMID 33438362
- SMAD4 (SMAD family member 4): Luciferase reporter assay (site AAUAAUCCAGUAUUGCUGAUUU, AAUAAUCCAGUAUUUCGCGAGU); Luciferase reporter assay, qrt-pcr; PMID 28340489, 32929850
- DMAC2L (distal membrane arm assembly component 2 like): Luciferase reporter assay, qRT-PCR, Western blot; PMID 26385595
- NCOR2 (nuclear receptor corepressor 2): Luciferase reporter assay, Microarray, qRT-PCR; PMID 27468165

Weak evidence from HITS-CLIP, PMID 19536157 (5):
- GJD2 (gap junction protein delta 2)
- MRPL41 (mitochondrial ribosomal protein L41)
- NR4A2 (nuclear receptor subfamily 4 group A member 2)
- PPP1R16B (protein phosphatase 1 regulatory subunit 16B)
- ZNF394 (zinc finger protein 394)

Weak evidence from HITS-CLIP, PMID 23313552 (5):
APOC3, CLN8, NT5DC3, PPP1R2, SDE2

Weak evidence from HITS-CLIP, PMID 23824327 (9):
- AK2 (adenylate kinase 2)
- DIP2C (DIP2 acetate--CoA ligase C (putative))
- KDSR (3-ketodihydrosphingosine reductase)
- LYVE1 (lymphatic vessel endothelial hyaluronan receptor 1)
- MICA (MHC class I polypeptide-related sequence A)
- NUP42 (nucleoporin 42)
- TMEM120B (transmembrane protein 120B)
- TSPAN1 (tetraspanin 1)
- ZNF813 (zinc finger protein 813)

Weak evidence from HITS-CLIP, PMID 27418678 (1):
FBRSL1

Weak evidence from HITS-CLIP, PMID 28735896 (1):
- MMP17 (matrix metallopeptidase 17)

Weak evidence from Microarray, PMID 26923637 (1):
PER1

Weak evidence from PAR-CLIP, PMID 20371350 (6):
NUP50, RAB1A, IGF1R, ARL6IP1, HNRNPAB, RPL7L1

Weak evidence from PAR-CLIP, PMID 21572407 (3):
EXOC5 HNRNPU LIN7C

Weak evidence from PAR-CLIP, PMID 22012620 (2):
- RBM43 (RNA binding motif protein 43)
- SHCBP1 (SHC binding and spindle associated 1)

Weak evidence from PAR-CLIP, PMID 22100165 (6):
BMPR1A, CPEB4, LMAN1, PCBD2, PLEKHA2, TNFSF15

Weak evidence from PAR-CLIP, PMID 23446348 (4):
ATP13A3, H3C10, SH3GLB1, ZNF711

Weak evidence from PAR-CLIP, PMID 23592263 (13):
- URM1 (ubiquitin related modifier 1)
- LRIG2 (leucine rich repeats and immunoglobulin like domains 2)
- CEP20 (centrosomal protein 20)
- PDP2 (pyruvate dehydrogenase phosphatase catalytic subunit 2)
- CALU (calumenin)
- PTEN (phosphatase and tensin homolog)
- TRAM2 (translocation associated membrane protein 2)
- KCTD5 (potassium channel tetramerization domain containing 5)
- UBE2V1 (ubiquitin conjugating enzyme E2 V1)
- SAP18 (Sin3A associated protein 18)
- PEDS1-UBE2V1 (PEDS1-UBE2V1 readthrough)
- PEDS1 (plasmanylethanolamine desaturase 1)
- MTHFD2 (methylenetetrahydrofolate dehydrogenase (NADP+ dependent) 2, methenyltetrahydrofolate cyclohydrolase)

Weak evidence from PAR-CLIP, PMID 24398324 (2):
- IGSF3 (immunoglobulin superfamily member 3)
- ZNF460 (zinc finger protein 460)

Weak evidence from PAR-CLIP, PMID 26701625 (4):
ADRM1 MLX SMAD5 VASP

Weak evidence from PAR-CLIP, PMID 27292025 (1):
- ZNF614 (zinc finger protein 614)
